MNXR158163: reaction in the MetaNetX namespace

Reaction: Hexacosanoyl-CoA (MNXM1093160) + NAD(+) (MNXM8) = Trans hex-2-enoyl-coa (MNXM1094285) + NADH (MNXM10)
Not balanced or not checked.
Compounds:
- Hexacosanoyl-CoA (MNXM1093160; biggM:hexcoa)
- NAD(+) (MNXM8; chebi:57540), C21H26N7O14P2, charge -1, SMILES NC(=O)C1=CC=C[N+]([C@@H]2O[C@H](COP(=O)([O-])OP(=O)([O-])OC[C@H]3O[C@@H](N4C=NC5=C4N=CN=C5N)[C@H](O)[C@@H]3O)[C@@H](O)[C@H]2O)=C1
- Trans hex-2-enoyl-coa (MNXM1094285; biggM:thex2encoa)
- NADH (MNXM10; chebi:57945), C21H27N7O14P2, charge -2, SMILES NC(=O)C1=CN([C@@H]2O[C@H](COP(=O)([O-])OP(=O)([O-])OC[C@H]3O[C@@H](N4C=NC5=C4N=CN=C5N)[C@H](O)[C@@H]3O)[C@@H](O)[C@H]2O)C=CC1

The same reaction in each source database:
- BiGG HEXR: H+ + Nicotinamide adenine dinucleotide - reduced + Trans hex-2-enoyl-coa = Nicotinamide adenine dinucleotide + Hexacosanoyl-CoA
